Organism: Arabidopsis thaliana
Source: PlantRegMap

Targets (161):
- LHY (AT1G01060), Homeodomain-like superfamily protein: ChIP-seq (seedling)
- MPK11 (AT1G01560), MAP kinase 11: ChIP-seq (seedling)
- AT1G02475, Polyketide cyclase/dehydrase and lipid transport superfamily protein: ChIP-seq (seedling)
- SLP1 (AT1G07010), Calcineurin-like metallo-phosphoesterase superfamily protein: ChIP-seq (seedling)
- PLL5 (AT1G07630), pol-like 5: ChIP-seq (seedling)
- CAX11 (AT1G08960), cation exchanger 11: ChIP-seq (seedling)
- SBH2 (AT1G14290), sphingoid base hydroxylase 2: ChIP-seq (seedling)
- GAT1_2.1 (AT1G15040), Class I glutamine amidotransferase-like superfamily protein: ChIP-seq (seedling)
- AT1G15045: ChIP-seq (seedling)
- AT1G15165, RING/FYVE/PHD zinc finger superfamily protein: ChIP-seq (seedling)
- UBP1B (AT1G17370), oligouridylate binding protein 1B: ChIP-seq (seedling)
- EER4 (AT1G17440), Transcription initiation factor TFIID subunit A: ChIP-seq (seedling)
- AT1G17620, Late embryogenesis abundant (LEA) hydroxyproline-rich glycoprotein family: ChIP-seq (seedling)
- AT1G17680, tetratricopeptide repeat (TPR)-containing protein: ChIP-seq (seedling)
- AT1G17850, Rhodanese/Cell cycle control phosphatase superfamily protein: ChIP-seq (seedling)
- AT1G17860, Kunitz family trypsin and protease inhibitor protein: ChIP-seq (seedling)
- TUB5 (AT1G20010), tubulin beta-5 chain: ChIP-seq (seedling)
- GRF12 (AT1G26480), general regulatory factor 12: ChIP-seq (seedling)
- AT1G26500, Pentatricopeptide repeat (PPR) superfamily protein: ChIP-seq (seedling)
- AT1G27330, Ribosome associated membrane protein RAMP4: ChIP-seq (seedling)
- AT1G27350, Ribosome associated membrane protein RAMP4: ChIP-seq (seedling)
- AT1G28660, GDSL-like Lipase/Acylhydrolase superfamily protein: ChIP-seq (seedling)
- AT1G29025, Calcium-binding EF-hand family protein: ChIP-seq (seedling)
- AT1G33500, tropomyosin: ChIP-seq (seedling)
- AT1G33590, Leucine-rich repeat (LRR) family protein: ChIP-seq (seedling)
- AT1G45163, uncharacterized protein: ChIP-seq (seedling)
- AT1G52347, ncRNA: ChIP-seq (seedling)
- AT1G56140, Leucine-rich repeat transmembrane protein kinase: ChIP-seq (seedling)
- ASP4 (AT1G62800), aspartate aminotransferase 4: ChIP-seq (seedling)
- IMP4 (AT1G63780), Ribosomal RNA processing Brix domain protein: ChIP-seq (seedling)
- VHA-E3 (AT1G64200), vacuolar H+-ATPase subunit E isoform 3: ChIP-seq (seedling)
- AT1G73050, Glucose-methanol-choline (GMC) oxidoreductase family protein: ChIP-seq (seedling)
- LPA3 (AT1G73060), Low PSII Accumulation 3: ChIP-seq (seedling)
- AT1G74320, Protein kinase superfamily protein: ChIP-seq (seedling)
- COG0212 (AT1G76730), NagB/RpiA/CoA transferase-like superfamily protein: ChIP-seq (seedling)
- AT1G76740, uncharacterized protein: ChIP-seq (seedling)
- LAX3 (AT1G77690), uncharacterized protein: ChIP-seq (seedling)
- AT1G78910, Pseudouridine synthase family protein: ChIP-seq (seedling)
- RHA2B (AT2G01150), RING-H2 finger protein 2B: ChIP-seq (seedling)
- PAHX (AT2G01490), phytanoyl-CoA dioxygenase (PhyH) family protein: ChIP-seq (seedling)
- AT2G02680, Cysteine/Histidine-rich C1 domain family protein: ChIP-seq (seedling)
- ZAP1 (AT2G04880), zinc-dependent activator protein-1: ChIP-seq (seedling)
- AT2G17670, Tetratricopeptide repeat (TPR)-like superfamily protein: ChIP-seq (seedling)
- AT2G20142, Toll-Interleukin-Resistance (TIR) domain family protein: ChIP-seq (seedling)
- AT2G20210, RNI-like superfamily protein: ChIP-seq (seedling)
- AT2G20230, Tetraspanin family protein: ChIP-seq (seedling)
- AT2G20562, taximin: ChIP-seq (seedling)
- PIA1 (AT2G20630), Ankyrin repeat family protein: ChIP-seq (seedling)
- AT2G20835, uncharacterized protein: ChIP-seq (seedling)
- SCPL11 (AT2G22970), serine carboxypeptidase-like 11: ChIP-seq (seedling)
- GH3.3 (AT2G23170), Auxin-responsive GH3 family protein: ChIP-seq (seedling)
- ASG1 (AT2G24100), ATP-dependent DNA helicase: ChIP-seq (seedling)
- UGT71C2 (AT2G29740), UDP-glucosyl transferase 71C2: ChIP-seq (seedling)
- ERF15 (AT2G31230), ethylene-responsive element binding factor 15: ChIP-seq (seedling)
- AT2G32560, F-box family protein: ChIP-seq (seedling)
- TO1 (AT2G35010), thioredoxin O1: ChIP-seq (seedling)
- BRXL1 (AT2G35600), BREVIS RADIX-like 1: ChIP-seq (seedling)
- AT2G36350, Protein kinase superfamily protein: ChIP-seq (seedling)
- RAX2 (AT2G36890), Duplicated homeodomain-like superfamily protein: ChIP-seq (seedling)
- ELF4 (AT2G40080), EARLY FLOWERING-like protein (DUF1313): ChIP-seq (seedling)
- AT2G43240, Nucleotide-sugar transporter family protein: ChIP-seq (seedling)
- AT2G43310, Ribosomal L18p/L5e family protein: ChIP-seq (seedling)
- AT2G45030, Translation elongation factor EFG/EF2 protein: ChIP-seq (seedling)
- AT2G45590, Protein kinase superfamily protein: ChIP-seq (seedling)
- AT2G46170, Reticulon family protein: ChIP-seq (seedling)
- AT2G47090, zinc ion binding/nucleic acid binding protein: ChIP-seq (seedling)
- AT2G47370, Calcium-dependent phosphotriesterase superfamily protein: ChIP-seq (seedling)
- RKF3 (AT2G48010), receptor-like kinase in in flowers 3: ChIP-seq (seedling)
- CFM2 (AT3G01370), CRM family member 2: ChIP-seq (seedling)
- AT3G03060, P-loop containing nucleoside triphosphate hydrolases superfamily protein: ChIP-seq (seedling)
- APRL5 (AT3G03860), APR-like 5: ChIP-seq (seedling)
- EIN4 (AT3G04580), Signal transduction histidine kinase, hybrid-type, ethylene sensor: ChIP-seq (seedling)
- AT3G05700, Drought-responsive family protein: ChIP-seq (seedling)
- SYP43 (AT3G05710), syntaxin of plants 43: ChIP-seq (seedling)
- AT3G07000, Cysteine/Histidine-rich C1 domain family protein: ChIP-seq (seedling)
- emb1974 (AT3G07060), NHL domain-containing protein: ChIP-seq (seedling)
- MDHAR (AT3G09940), monodehydroascorbate reductase: ChIP-seq (seedling)
- AT3G12100, Cation efflux family protein: ChIP-seq (seedling)
- ACT11 (AT3G12110), actin-11: ChIP-seq (seedling)
- AT3G12290, Amino acid dehydrogenase family protein: ChIP-seq (seedling)
- ALIS1 (AT3G12740), ALA-interacting subunit 1: ChIP-seq (seedling)
- TBP1 (AT3G13445), telomeric DNA binding protein 1: ChIP-seq (seedling)
- AT3G14750, structural maintenance of chromosomes domain protein: ChIP-seq (seedling)
- VRN1 (AT3G18990), AP2/B3-like transcriptional factor family protein: ChIP-seq (seedling)
- AT3G19540, glutamyl-tRNA (Gln) amidotransferase subunit A (DUF620): ChIP-seq (seedling)
- AT3G20650, mRNA capping enzyme family protein: ChIP-seq (seedling)
- RIN4 (AT3G25070), RPM1 interacting protein 4: ChIP-seq (seedling)
- CYP71B20 (AT3G26180), cytochrome P450, family 71, subfamily B, polypeptide 20: ChIP-seq (seedling)
- AT3G26730, RING/U-box superfamily protein: ChIP-seq (seedling)
- CLC-B (AT3G27170), chloride channel B: ChIP-seq (seedling)
- RPL12-A (AT3G27830), ribosomal protein L12-A: ChIP-seq (seedling)
- RPL12-C (AT3G27850), ribosomal protein L12-C: ChIP-seq (seedling)
- AT3G28700, NADH dehydrogenase ubiquinone complex I, assembly factor-like protein (DUF185): ChIP-seq (seedling)
- AAO2 (AT3G43600), aldehyde oxidase 2: ChIP-seq (seedling)
- AT3G49410, Transcription factor IIIC, subunit 5: ChIP-seq (seedling)
- ATG13 (AT3G49590), Autophagy-related protein 13: ChIP-seq (seedling)
- AT3G50590, Transducin/WD40 repeat-like superfamily protein: ChIP-seq (seedling)
- AT3G51890, Clathrin light chain protein: ChIP-seq (seedling)
- AT3G57062, uncharacterized protein: ChIP-seq (seedling)
- SDP1-LIKE (AT3G57140), sugar-dependent 1-like protein: ChIP-seq (seedling)
- ATG6 (AT3G61710), AUTOPHAGY 6: ChIP-seq (seedling)
- TBL6 (AT3G62390), TRICHOME BIREFRINGENCE-LIKE 6: ChIP-seq (seedling)
- AT3G62400, cytochrome C oxidase subunit: ChIP-seq (seedling)
- ABCC14 (AT3G62700), multidrug resistance-associated protein 10: ChIP-seq (seedling)
- BIL4 (AT3G63310), Bax inhibitor-1 family protein: ChIP-seq (seedling)
- LIF2 (AT4G00830), RNA-binding (RRM/RBD/RNP motifs) family protein: ChIP-seq (seedling)
- AT4G09500, UDP-Glycosyltransferase superfamily protein: ChIP-seq (seedling)
- AT4G10910, uncharacterized protein: ChIP-seq (seedling)
- AT4G13270, Late embryogenesis abundant (LEA) hydroxyproline-rich glycoprotein family: ChIP-seq (seedling)
- AT4G14230, CBS domain protein with a domain protein (DUF21): ChIP-seq (seedling)
- AT4G15240, glycosyltransferase (DUF604): ChIP-seq (seedling)
- AT4G15545, PH-response transcription factor: ChIP-seq (seedling)
- NS1 (AT4G17300), Class II aminoacyl-tRNA and biotin synthetases superfamily protein: ChIP-seq (seedling)
- CRK29 (AT4G21410), cysteine-rich RLK (RECEPTOR-like protein kinase) 29: ChIP-seq (seedling)
- DREB1A (AT4G25480), dehydration response element B1A: ChIP-seq (seedling)
- AT4G26230, Ribosomal protein L31e family protein: ChIP-seq (seedling)
- AT4G26370, antitermination NusB domain-containing protein: ChIP-seq (seedling)
- AT4G26480, RNA-binding KH domain-containing protein: ChIP-seq (seedling)
- AT4G27300, S-locus lectin protein kinase family protein: ChIP-seq (seedling)
- AT4G31070, PPR superfamily protein: ChIP-seq (seedling)
- AT4G33080, AGC (cAMP-dependent, cGMP-dependent and protein kinase C) kinase family protein: ChIP-seq (seedling)
- SPPL1 (AT4G33410), SIGNAL PEPTIDE PEPTIDASE-LIKE 1: ChIP-seq (seedling)
- MRL1 (AT4G34830), Pentatricopeptide repeat (PPR) superfamily protein: ChIP-seq (seedling)
- AT5G01420, Glutaredoxin family protein: ChIP-seq (seedling)
- AT5G02021: ChIP-seq (seedling)
- AT5G03350, Legume lectin family protein: ChIP-seq (seedling)
- AT5G05435, ncRNA: ChIP-seq (seedling)
- AT5G05480, Peptide-N4-(N-acetyl-beta-glucosaminyl)asparagine amidase A protein: ChIP-seq (seedling)
- ST2A (AT5G07010), sulfotransferase 2A: ChIP-seq (seedling)
- HY5 (AT5G11260), Basic-leucine zipper (bZIP) transcription factor family protein: ChIP-seq (seedling)
- AT5G15802, chaperone: ChIP-seq (seedling)
- AT5G15820, RING/U-box superfamily protein: ChIP-seq (seedling)
- AT5G18920, Cox19-like CHCH family protein: ChIP-seq (seedling)
- GONST4 (AT5G19980), golgi nucleotide sugar transporter 4: ChIP-seq (seedling)
- NdhU (AT5G21430), Chaperone DnaJ-domain superfamily protein: ChIP-seq (seedling)
- AT5G22608, uncharacterized protein: ChIP-seq (seedling)
- AT5G23280, TCP family transcription factor: ChIP-seq (seedling)
- CYP714A1 (AT5G24910), cytochrome P450, family 714, subfamily A, polypeptide 1: ChIP-seq (seedling)
- EMB3012 (AT5G40480), embryo defective 3012: ChIP-seq (seedling)
- AT5G41270, RNase P Rpr2/Rpp21 subunit domain protein: ChIP-seq (seedling)
- ZF3 (AT5G43170), zinc-finger protein 3: ChIP-seq (seedling)
- AT5G44680, DNA glycosylase superfamily protein: ChIP-seq (seedling)
- DSS1(V) (AT5G45010), DSS1 homolog on chromosome V: ChIP-seq (seedling)
- AT5G45020, Glutathione S-transferase family protein: ChIP-seq (seedling)
- AT5G45410, zinc finger B-box protein: ChIP-seq (seedling)
- AT5G47030, ATPase, F1 complex, delta/epsilon subunit: ChIP-seq (seedling)
- AT5G51780, basic helix-loop-helix (bHLH) DNA-binding superfamily protein: ChIP-seq (seedling)
- MLO11 (AT5G53760), Seven transmembrane MLO family protein: ChIP-seq (seedling)
- PDC2 (AT5G54960), pyruvate decarboxylase-2: ChIP-seq (seedling)
- AT5G54970, uncharacterized protein: ChIP-seq (seedling)
- AT5G55790, uncharacterized protein: ChIP-seq (seedling)
- AT5G55800, Cysteine/Histidine-rich C1 domain family protein: ChIP-seq (seedling)
- AT5G61950, Ubiquitin carboxyl-terminal hydrolase-related protein: ChIP-seq (seedling)
- AT5G64910, Serine/Threonine-kinase: ChIP-seq (seedling)
- AT5G65990, Transmembrane amino acid transporter family protein: ChIP-seq (seedling)
- AT5G67220, FMN-linked oxidoreductases superfamily protein: ChIP-seq (seedling)
- RGXT2 (AT4G01750), rhamnogalacturonan xylosyltransferase 2: ChIP-seq (seedling), motif
- GALS1 (AT2G33570), glycosyltransferase family protein (DUF23): ChIP-seq (seedling), motif, motif_CE, motif_DGF (seedling)
- AT3G11800, Expp1 protein: ChIP-seq (seedling), motif, motif_CE, motif_DGF (seedling)
- AT5G15320, ATP synthase E chain: ChIP-seq (seedling), motif, motif_DGF (seed coat)
- UGT85A2 (AT1G22360), UDP-glucosyl transferase 85A2: ChIP-seq (seedling), motif, motif_DGF (seedling)

Regulon: FBH3 regulon
Regulator gene: AT1G51140, basic helix-loop-helix (bHLH) DNA-binding superfamily protein
